DGKA
Organism: Homo sapiens
Identifier: P23743
Protein name: Diacylglycerol kinase alpha

Regulation collected from pathway and interaction resources:
LCK (Tyrosine-protein kinase Lck) acts on DGKA [PhosphoSite, REACH, Sparser, iPTMnet; PMID 22048771, 23847619]
SRC (Proto-oncogene tyrosine-protein kinase Src) activates DGKA [HPRD, PhosphoPoint, PhosphoSite, RLIMS-P, SIGNOR, Sparser, iPTMnet; PMID 15122338, 17700527]
Signalling regulators without a cited paper, each activates DGKA: NFATC2 [Wang]
FOXO1 (Forkhead box protein O1) induces transcription of DGKA [ExTRI, NTNU.Curated; PMID 22890845]
FOXP3 (Forkhead box protein P3) regulates transcription of DGKA [HTRIdb; PMID 20554955]
Phosphorylation at Tyr335 by LCK [PhosphoSite, REACH, Sparser; PMID 22048771, 23847619]; SRC [PhosphoSite, RLIMS-P, SIGNOR, Sparser; PMID 17700527]

Intercellular roles and location: intracellular
NetPath pathways: T Cell Receptor (TCR)